Representation of the evolutionarily conserved Man gene cluster and its corresponding enzymes involved in the conversion of Mannose to GDP-Fucose in Escherichia coli and Bacteroides thetaiotaomicron
FLIM-MAP: Gene Context Based Identification of Functional Modules in Bacterial Metabolic Pathways. Vineet Bhatt, et al. Front Microbiol. 2018;9:2183. PMC6157337, F2

(A) Representation of the evolutionarily conserved Man gene cluster and its corresponding enzymes involved in the conversion of Mannose to GDP-Fucose in Escherichia coli and Bacteroides thetaiotaomicron. (B) Reorganization of the genes within the Pathway into functionally relevant modules (GCMs) by considering gene context information. The GCM ‘D-Mannose to GDP-L-Fucose’ was present in E. coli and its corresponding pfams for the chosen cut-off and window size are highlighted in (C). (D) Absence of the module in B. thetaiotaomicron.
